Dolichyl phosphate D-mannose + [Protein]-L-serine <=> Dolichyl phosphate + G13027
KEGG reaction R07620

Equation
Dolichyl phosphate D-mannose + [Protein]-L-serine <=> Dolichyl phosphate + G13027

Compounds
[Protein]-L-serine (C02189, C4H6N2O3R2)

Pathways
Other types of O-glycan biosynthesis (map00514)
Mannose type O-glycan biosynthesis (map00515)
Metabolic pathways (map01100)

Modules
O-glycan biosynthesis, mannose type (core M3) (M00872)

Enzymes
dolichyl-phosphate-mannose---protein mannosyltransferase (EC 2.4.1.109)

Orthologs
dolichyl-phosphate-mannose-protein mannosyltransferase (POMT, pmt, K00728): human POMT1, POMT2; budding yeast PMT2, PMT5, PMT1, PMT7, PMT6, PMT4, PMT3

Comment
Same as: R04072

Cross-references
RHEA: 17380
